MNXR102407: Choline phosphatase

Reaction: Phosphatidate(2-) (MNXM162299) + choline (MNXM90) = Phosphatidylcholine (MNXM726694) + H2O (WATER)
Not balanced or not checked.
Compounds:
- Phosphatidate(2-) (MNXM162299; biggM:pa_cho)
- choline (MNXM90; chebi:15354), C5H14NO, charge 1, SMILES C[N+](C)(C)CCO
- Phosphatidylcholine (MNXM726694; biggM:pchol_cho), C10H18NO8P*2, charge 0, SMILES [*]C(=O)OCC(COP(=O)([O-])OCC[N+](C)(C)C)OC([*])=O
- H2O (WATER; mnx:WATER), H2O, charge 0, SMILES [H]O[H]

The same reaction in each source database:
- BiGG PCHOLP_cho (Choline phosphatase): Choline C5H14NO + H+ + Phosphatidate(2-) = H2O H2O + Phosphatidylcholine
- BiGG PCHOLPg_cho (Choline phosphatase): H+ + Choline C5H14NO + Phosphatidate(2-) = H2O H2O + Phosphatidylcholine
- BiGG PCHOLPm_cho (Choline phosphatase): H+ + Choline C5H14NO + Phosphatidate(2-) = H2O H2O + Phosphatidylcholine
- BiGG PCHOLPr_cho (Choline phosphatase): H+ + Choline C5H14NO + Phosphatidate(2-) = H2O H2O + Phosphatidylcholine
